Reaction: H(+) (MNXM1) + O2 (MNXM735438) + NADPH (MNXM738702) + cyclosporin A metabolite M17 (MNXM744613) = NADP(+) (MNXM5) + AM19 (cyclosporine) (MNXM744604) + H2O (WATER)
Mass and charge balanced.
Compounds:
- H(+) (MNXM1; mnx:PROTON), H, charge 1, SMILES [H+]
- O2 (MNXM735438; chebi:15379), O2, charge 0, SMILES O=O
- NADPH (MNXM738702; chebi:57783), C21H26N7O17P3, charge -4, SMILES NC(=O)C1=CN([C@@H]2O[C@H](COP(=O)([O-])OP(=O)([O-])OC[C@H]3O[C@@H](N4C=NC5=C4N=CN=C5N)[C@H](OP(=O)([O-])[O-])[C@@H]3O)[C@@H](O)[C@H]2O)C=CC1
- cyclosporin A metabolite M17 (MNXM744613; chebi:140154), C62H111N11O13, charge 0, SMILES CC[C@@H]1NC(=O)[C@H]([C@H](O)[C@H](C)C/C=C/CO)N(C)C(=O)[C@H](C(C)C)N(C)C(=O)[C@H](CC(C)C)N(C)C(=O)[C@H](CC(C)C)N(C)C(=O)[C@@H](C)NC(=O)[C@H](C)NC(=O)[C@H](CC(C)C)N(C)C(=O)[C@H](C(C)C)NC(=O)[C@H](CC(C)C)N(C)C(=O)CN(C)C1=O
- NADP(+) (MNXM5; chebi:58349), C21H25N7O17P3, charge -3, SMILES NC(=O)C1=CC=C[N+]([C@@H]2O[C@H](COP(=O)([O-])OP(=O)([O-])OC[C@H]3O[C@@H](N4C=NC5=C4N=CN=C5N)[C@H](OP(=O)([O-])[O-])[C@@H]3O)[C@@H](O)[C@H]2O)=C1
- AM19 (cyclosporine) (MNXM744604; biggM:am19cs), C62H111N11O14, charge 0, SMILES CCC1NC(=O)C(C(O)C(C)C/C=C/CO)N(C)C(=O)C(C(C)C)N(C)C(=O)C(CC(C)C)N(C)C(=O)C(CC(C)CO)N(C)C(=O)C(C)NC(=O)C(C)NC(=O)C(CC(C)C)N(C)C(=O)C(C(C)C)NC(=O)C(CC(C)C)N(C)C(=O)CN(C)C1=O
- H2O (WATER; mnx:WATER), H2O, charge 0, SMILES [H]O[H]

The same reaction in each source database:
- BiGG: H2O H2O + Nicotinamide adenine dinucleotide phosphate + AM19 (cyclosporine) = H+ + Nicotinamide adenine dinucleotide phosphate - reduced + O2 O2 + AM1 (cyclosporine)

Names: Alternative pathway for formation of AM19 from AM1 in hepatocytes

Source identifiers: BiGG AM19CSALThr
MetaNetX MNXR154600
